# Grin2b
Organism: Mus musculus
Protein name: Glutamate receptor ionotropic, NMDA 2B

Ligands in cell-cell communication lists:
- Il16 (Pro-interleukin-16): listed by LIANA mouse consensus, NicheNet v1, Yuzwa 2016; predicted
- Vegfa (Vascular endothelial growth factor A, long form): listed by LIANA mouse consensus, NicheNet v1; predicted
- Cdh2 (Cadherin-2): listed by NicheNet v1; predicted
- D-Serine: listed by MEBOCOST; metabolite receptor
- Dsg1a (Desmoglein-1-alpha): listed by NicheNet v1; predicted
- Glu (made or released through Gls+Slc17a6+Slc17a7+Slc17a8): listed by NeuronChatDB; Neurotransmitter
- Glycine: listed by MEBOCOST; metabolite receptor
- L-Aspartic acid: listed by MEBOCOST; metabolite receptor
- L-Glutamic acid: listed by MEBOCOST; metabolite receptor